Organism: Bacillus subtilis 168
Source: SubtiWiki

Genes in order:
1. gapB (BSU_29020): glyceraldehyde-3-phosphate dehydrogenase 2
2. speD (BSU_29010): S-adenosylmethionine decarboxylase

Repressed by: ccpN
Sigma factor: sigA

Operon: gapB to speD operon
